Methionine salvage pathway

Organism: Homo sapiens
Source: Reactome R-HSA-1237112; GO: L-methionine salvage (GO:0071267)

Methionine salvage is a sequential pathway of six reactions that create methionine from 5'-methylthioadenosine (MTA) which is a byproduct of polyamine biosynthesis in nearly all organisms. The process happens completely in the cytosol. It is important in humans for recycling of sulphur that has to be assimilated using energy. (Pirkov et al, 2008; Albers, 2009)
References, PMID: 19946895, 18625006

Part of: Sulfur amino acid metabolism

Steps, following the curated links (steps without a link are placed after those that make their inputs):

(1) MTA is cleaved and phosphorylated
Equation: MTAD + Pi -> Ade + MTRIBP
Location: cytosol
Catalysed by: MTAP trimer, S-methyl-5-thioadenosine phosphorylase activity (EC 2.4.2.28)
MTA phosphorylase catalyzes the cleavage of adenine from S-methylthioadenosine (MTA) and subsequent phosphorylation of the product, yielding 5'-methylthio ribose-1-phosphate (Kamatani et al. 1981). The active form of the enzyme is a homotrimer (Della Ragione et al. 1985). Mutations in the gene are associated with a rare bone dysplasia and cancer syndrome, DMS-MFH (Camacho-Vanegas et al. 2012).
Where:
  MTAD = 5'-S-methyl-5'-thioadenosine
  Ade = adenine
  MTRIBP = S-methyl-5-thio-alpha-D-ribose 1-phosphate(2-)
  MTAP trimer = complex of 3 MTAP
References, PMID: 3091600, 6785752, 22464254
Follows, from another pathway: Putrescine + dc-Adenosyl methionine => Spermidine + 5'-methylthioadenosine (in Metabolism of polyamines); dc-Adenosyl methionine + Spermidine => Spermine + 5'-methylthioadenosine (in Metabolism of polyamines)
Next: step 2

(2) Methylthio-ribose-P => Methylthio-ribulose-P
Equation: MTRIBP -> MTRIBUP
Location: cytosol
Catalysed by: MRI1, S-methyl-5-thioribose-1-phosphate isomerase activity (EC 5.3.1.23)
The reversible interconversion of 5'-methylthio ribose-1-phosphate and 5'-methylthio ribulose-1-phosphate is catalyzed by 5'-methylthio ribose-1-phosphate isomerase (Kabuyama et al, 2009).
Where:
  MTRIBUP = S-methyl-5-thio-D-ribulose 1-phosphate(2-)
References, PMID: 19620624
Next: step 3

(3) Dehydration of methylthio-ribulose-P
Equation: MTRIBUP -> 2,3-DMPP + H2O
Location: cytosol
Catalysed by: APIP:Zn++, methylthioribulose 1-phosphate dehydratase activity (EC 4.2.1.109)
The human enzyme with 5'-methylthio ribulose-1-phosphate isomerase activity is probably produced from the APIP gene, according to its orthology with the yeast Mde1p enzyme.
Where:
  2,3-DMPP = 5-(methylsulfanyl)-2,3-dioxopentyl phosphate(2-)
  APIP:Zn++ = complex of APIP, Zn2+
Next: step 4

(4) Acireductone is created
Equation: 2,3-DMPP + H2O -> Pi + Acireductone
Location: cytosol
Catalysed by: E1:Mg++, acireductone synthase activity (EC 3.1.3.77)
Acireductone synthase (also: enolase-phosphatase E1) catalyzes the dephosphorylation and conversion to enolate of 2,3-dioxo-5'-methylthiopentane-1-phosphate, yielding acireductone. (Wang et al, 2005)
Where:
  Acireductone = 1,2-dihydroxy-5-(methylthio)pent-1-en-3-one
  E1:Mg++ = complex of ENOPH1, Mg2+
References, PMID: 15843022
Next: step 5

(5) Acireductone is oxidized to MOB
Equation: O2 + Acireductone -> HCOOH + 4MTOBUTA + 2 H+
Location: cytosol
Catalysed by: ARD:Fe++, acireductone dioxygenase [iron(II)-requiring] activity (EC 1.13.11.54)
Acireducone (1,2-Dihydroxy-3-oxo-5'-methylthiopentene) is oxidized using acireductone dioxygenase and dioxygen. There are two reactions possible, dependent on the metal cofactor: the alternative product 3-methylthiopropionate using nickel was confirmed in Klebsiella. In eukaryotes using iron(II) the result is 4-methylthio-2-oxobutanoate (MOB). (Ju et al, 2006)
Where:
  HCOOH = formate
  4MTOBUTA = 4-methylthio-2-oxobutanoate
  ARD:Fe++ = complex of Fe2+, ADI1
References, PMID: 17786183
Next: step 6

(6) Transamination of MOB to methionine
Equation: L-amino acid + 4MTOBUTA -> L-methionine + 2-Oxoacid
Location: cytosol
Catalysed by: PXLP-K259-GOT1 dimer, transaminase activity (EC 2.6.1)
In the last step MOB is transaminated to methionine. The reaction was confirmed in yeast, where several transaminases catalyze it, which appears to be also the case in rat. The human enzymes involved are unknown but homology to the respective enzyme in the parasite Crithidia fasciculata supports the conclusion that human GOT is probably one of the involved transaminases (Berger et al, 2001).
Where:
  L-amino acid = L-alpha-amino acid zwitterion
  L-methionine = L-methionine zwitterion
  2-Oxoacid = 2-oxo monocarboxylic acid anion
  PXLP-K259-GOT1 dimer = complex of 2 PXLP-K259-GOT1
  PXLP-K259-GOT1: with N6-pyridoxal phosphate-L-lysine at 259
References, PMID: 11443076
Leads on, in another pathway, to: MAT1A multimers transfer Ado from ATP to L-Met (in Sulfur amino acid metabolism)

(7) Methylthio-ribulose-P => Methylthio-ribose-P
Equation: MTRIBUP -> MTRIBP
Location: cytosol
Catalysed by: MRI1, S-methyl-5-thioribose-1-phosphate isomerase activity (EC 5.3.1.23)
The reversible interconversion of 5'-methylthio ribose-1-phosphate and 5'-methylthio ribulose-1-phosphate is catalyzed by 5'-methylthio ribose-1-phosphate isomerase (Kabuyama et al, 2009).
References, PMID: 19620624

Participating genes (6): ADI1, APIP, ENOPH1, GOT1, MRI1, MTAP